Candidate Homo sapiens genes, from OCR of the figure and alias matching: SIRT3, CAT, IL1B

Caption: The mechanisms underlying cytoplasmic organellar dysfunction after chemotherapy and melatonin's protective effects under these conditions. Melatonin reverses chemotherapy-induced ER stress, as well as nucleus and mitochondrial dysfunction. In the mitochondrion, chemotherapy drugs lead to electron leakage and excessive free radical production. The ROS directly causes oxidative damage to the mitochondrial respiratory chain, further resulting in elevated electron leakage, free radical production, and ATP depletion. Moreover, ROS injures mitophagy, mtDNA, and the mitochondrial membrane structure (TOM complex reduction and mitochondrial membrane lipid peroxidation increases and elevates mPTP opening), leading to membrane potential loss and proapoptosis factor release. Apart from directly scavenging free radicals, melatonin protects against mtDNA damage/mutation, activates the antioxidant defense system, activates SIRT3 to scavenge ROS, and upregulates the TOM complex, the entry gate for the majority of precursor proteins that are imported into the mitochondria. However, the role of melatonin in mitophagy is less clear. Melatonin inhibits chemotherapy-induced stimulation of ERK1/2, followed via enhanced phosphorylation of p53 by the upregulation of genes such as Bax, thus resulting in mPTP opening. In the nucleus, melatonin upregulates Nrf2 and HO-1 expression and decreases TNF-α and IL-1β levels, thus contributing to cell protection. In the ER, melatonin reverses chemotherapy-induced ER stress via the inhibition of the PI3K/AKT pathway. As a consequence, melatonin protects diverse organs after chemotherapy. Abbreviations: Akt, protein kinase B; ATP, adenosine triphosphate; IL-1β, interleukin-1β; mPTP, mitochondrial permeability transition pore; ER, endoplasmic reticulum; ERK, extracellular regulated protein kinases; HO-1, heme oxygenase-1; JNK, c-Jun-N-terminal kinases; mtDNA, mitochondrial DNA; PI3K, phosphoinositide 3 kinase; ROS, reactive oxygen species; SIRT3, silent information regulator 3; SP, substance P; TOM, translocases in the outer membrane.
Paper: Utilizing Melatonin to Alleviate Side Effects of Chemotherapy: A Potentially Good Partner for Treating Cancer with Ageing. Zhiqiang Ma, et al. Oxid Med Cell Longev. 2020;2020:6841581. PMC7260648, Figure 1
Pathway figure: Mechanisms underlying cytoplasmic organellar dysfunction after chemotherapy and melatonin's protective effects under these conditions
